Organism: Bos taurus
Type: enzyme
General function: Involved in iron ion binding

Associated metabolites
trans-Aconitic acid

Protein: LOC539976 protein (gene LOC539976, UniProt A4FUY3, BMDBP01742)